Organism: Homo sapiens
Source: ICELLNET, functional category of intercellular communication
Parent category: ligand

Members (11):
ANXA2, DCN, DEFB4A, IGHG1, IGLC1, PRG4, RNASET2, S100A8, S100A9, SFTPA1, VCAN

Category: innate immune